(Z)-butanethial-S-oxide biosynthesis (MetaCyc pathway)

3 reactions in ModelSEED biochemistry, ordered through shared intermediates.

1. H2O + (E)-S-(1-butenyl) cysteine S-oxide <=> NH3 + Pyruvate + 1-butenesulfenate
  RXN-12632.c, rxn23062; EC 4.4.1.-
2. 1-butenesulfenate <=> (Z)-butanethiol-S-oxide
  RXN-12633.c, rxn23063
3. (E)-S-(1-butenyl) cysteine S-oxide <=> Dehydroalanine + 1-butenesulfenate
  unnamed reaction, rxn45456

Classes: Sulfur-Containing Secondary Compound Biosynthesis; Secondary Metabolite Biosynthesis